CRYL1 (HGNC:18246)
Organism: Homo sapiens
Type: Gene Ontology causal activity model

Activities:
1. L-gulonate 3-dehydrogenase activity, enabled by CRYL1 [direct assay: PMID 15809331]

Gene products: CRYL1